Organism: Homo sapiens
Modification: dephosphorylation

Substrates and sites (the sources may list a subunit or partner of the modifying enzyme):
FADD: Ser194 [SIGNOR; PMID 24548998]
TP53: Ser20 [DEPOD, SIGNOR; PMID 20562916]; Ser37 [DEPOD, SIGNOR; PMID 20562916]

Enzyme: DUSP26
Protein name: Dual specificity protein phosphatase 26